emindole SA biosynthetic gene cluster from  Aspergillus striatus ATCC 64988 (MIBiG BGC0002855)

Organism:  Aspergillus striatus ATCC 64988 (NCBI taxon 469280)
Biosynthetic class: terpene, Diterpene (precursor GGPP; prenyltransferases estG1; synthases estB1)
Locus: OP493542.1, positions 1-18333. Evidence linking the locus to the compound: Heterologous expression [doi:10.1021/jacs.2c11170]
Annotation: completeness partial, quality high, entry pending.

Compounds
- emindole SA: C28H39NO, 405.3032 Da; class Atypical terpenoid, Diterpenoid; moieties indole, diterpene; SMILES C=C1[C@@H](CC2=CNC3=C2C=CC=C3)[C@](CC[C@H](O)[C@@]4(C)CC/C=C(C)\C)(C)[C@@]4([H])CC1; structure evidence: NMR [doi:10.1039/p19880002155, doi:10.1021/jacs.2c11170]; database ids pubchem:10046889, lotus:Q105231386

Genes, in cluster order
- estC1 (WGJ63575.1; 338 aa, - strand): indole prenyltransferase. predicted role: biosynthetic; domains fung_ggpps2
- estB1 (WGJ63576.1; 241 aa, + strand): terpene cyclase, indole diterpene cyclase
- estM1 (WGJ63577.1; 477 aa, + strand): FAD-dependent monooxygenase, epoxidase. predicted role: other
- estG1 (WGJ63578.1; 350 aa, + strand): geranylgeranyl pyrophosphate synthase. predicted role: biosynthetic, additional

Enzyme order: estG1 -> estC1 -> estM1 -> estB1 => emindole SA (C=C1[C@@H](CC2=CNC3=C2C=CC=C3)[C@](CC[C@H](O)[C@@]4(C)CC/C=C(C)\C)(C)[C@@]4([H])CC1) [doi:10.1021/jacs.2c11170]

References: doi:10.1021/jacs.2c11170, doi:10.1039/p19880002155